Pathway: IMP biosynthesis via de novo pathway
Organism: Alkalilimnicola ehrlichii (strain ATCC BAA-1101 / DSM 17681 / MLHE-1)

Class: Purine metabolism

Sub-pathway: 5-amino-1-(5-phospho-D-ribosyl)imidazole from N(2)-formyl-N(1)-(5-phospho-D-ribosyl)glycinamide
Step 2 of 2: Phosphoribosylformylglycinamidine cyclo-ligase, gene purM (Mlg_0516), UniProt Q0ABB7, EC 6.3.3.1
  2-formamido-N(1)-(5-O-phospho-beta-D-ribosyl)acetamidine + ATP = 5-amino-1-(5-phospho-beta-D-ribosyl)imidazole + ADP + phosphate + H(+) [RHEA:23032]
  Location: Cytoplasm
  Evidence for the pathway: by sequence model
